Organism: Homo sapiens
Source: PhosphoSitePlus kinase-substrate dataset
Notation: residue and position, then seven residues on each side, with modifiable residues in lower case

Substrates (1):
- GLO1 (glyoxalase I): Y136 GIAVPDVysACkRFE in Glyoxalase (in vivo)

Kinase: EPHA8 (EPH receptor A8)
